ent-Isokaurene (cpd21378) in ModelSEED biochemistry

formula C20H32, charge 0, mass 272.0; SMILES CC1=C[C@@]23CC[C@@H]4C(C)(C)CCC[C@@]4(C)[C@@H]2CC[C@@H]1C3; InChIKey DQUHDYWUEKWRLN-HPUSYDDDSA-N

Synonyms: (5beta,8alpha,9beta,10alpha,13alpha)-kaur-15-ene; (5beta,8alpha,9beta,10beta,13alpha)-kaur-15-ene; ent-kaur-15-ene; Kaur-15-ene; Kryptomeren

KEGG C20145; MetaCyc CPD-11534; ChEBI 50783

Formed in:
- Copalyl diphosphate <=> PPi + ent-Isokaurene (rxn16741, EC 4.2.3.103)
Consumed in:
- NADPH + O2 + H+ + ent-Isokaurene => H2O + NADP + ent-2alpha-Hydroxyisokaurene (rxn16702, EC 1.14.13.143)
- NADPH + O2 + H+ + ent-Isokaurene => H2O + NADP + ent-kaur-15-en-17-oate (rxn23037, EC 1.14.13.-)
- 2 O2 + 2 Reduced flavin + ent-Isokaurene <=> 2 H2O + 2 H+ + 2 Flavin + ent-isokaurene-2beta,3beta-diol (rxn42191, EC 1.14.14.76)
- O2 + Reduced flavin + ent-Isokaurene <=> H2O + H+ + Flavin + 2alpha-hydroxy-ent-isokaurene (rxn46841)
- O2 + ent-Isokaurene + reduced [NADPH--hemoprotein reductase] <=> H2O + H+ + 2alpha-hydroxy-ent-isokaurene + oxidized [NADPH--hemoprotein reductase] (rxn50039)
- 2 O2 + ent-Isokaurene + 2 reduced [NADPH--hemoprotein reductase] <=> 2 H2O + 2 H+ + ent-isokaurene-2beta,3beta-diol + 2 oxidized [NADPH--hemoprotein reductase] (rxn54078)